A drug group

Class
  Analgesic
  DG01586 Opioid receptor antagonist
  Gastrointestinal agent
  DG01770 Laxative
  Metabolizing enzyme substrate
  DG01633 CYP3A/CYP3A4 substrate
  DG02913 CYP3A4 substrate

The drug group described above: Naldemedine
KEGG drug group DG01342

Members
  Naldemedine (USAN/INN)  Naldemedine tosylate (JAN/USAN) <JP/US>

Comment
  ATC code: A06AH05
